# Brain Edema
Organism: Homo sapiens
Source: DisGeNet, disease

Members (7):
MMP9, MYL9, MYLK, NOS2, PLAU, S100B, TNF